Transport (pathway) (part 10 of 10)

ModelSEED model template for microbial. Each reaction is followed by the functional roles that bring it into a model.

2-Octaprenyl-3-methyl-5-hydroxy-6-methoxy-1,4-benzoquinone [inside] <=> 2-Octaprenyl-3-methyl-5-hydroxy-6-methoxy-1,4-benzoquinone [outside] (rxn33627; gapfilling)
2-Acyl-1-(1-alkenyl)-sn-glycero-3-phosphate [inside] <=> 2-Acyl-1-(1-alkenyl)-sn-glycero-3-phosphate [outside] (rxn33634; gapfilling)
DL-Glutamate [inside] <=> DL-Glutamate [outside] (rxn33640; gapfilling)
Farnesylfarnesylgeraniol [inside] <=> Farnesylfarnesylgeraniol [outside] (rxn33646; gapfilling)
Pyridoxal phosphate [inside] <=> Pyridoxal phosphate [outside] (rxn33648; gapfilling)
3-Oxotetradecanoyl-CoA [inside] <=> 3-Oxotetradecanoyl-CoA [outside] (rxn33655; gapfilling)
Methyl salicylate [inside] <=> Methyl salicylate [outside] (rxn33676; gapfilling)
Campest-4-en-3-one [inside] <=> Campest-4-en-3-one [outside] (rxn33677; gapfilling)
Vinyl cyanide [inside] <=> Vinyl cyanide [outside] (rxn33678; gapfilling)
2,3-Dihydroxy-3-methylvalerate [inside] <=> 2,3-Dihydroxy-3-methylvalerate [outside] (rxn33687; gapfilling)
Phosphoethanolamine [inside] <=> Phosphoethanolamine [outside] (rxn33689; gapfilling)
5alpha-cholesta-8,24-dien-3-one [inside] <=> 5alpha-cholesta-8,24-dien-3-one [outside] (rxn33719; gapfilling)
3-Oxododecanoyl-CoA [inside] <=> 3-Oxododecanoyl-CoA [outside] (rxn33727; gapfilling)
Thiamin triphosphate [inside] <=> Thiamin triphosphate [outside] (rxn33743; gapfilling)
2-Oxopropanal [inside] <=> 2-Oxopropanal [outside] (rxn33744; gapfilling)
3-Aminopropanal [inside] <=> 3-Aminopropanal [outside] (rxn33749; gapfilling)
3-Oxooctanoyl-CoA [inside] <=> 3-Oxooctanoyl-CoA [outside] (rxn33761; gapfilling)
L-Fuculose1-phosphate [inside] <=> L-Fuculose1-phosphate [outside] (rxn33774; gapfilling)
Cellulose [inside] <=> Cellulose [outside] (rxn33802; gapfilling)
1-(9Z,12Z,15Z-octadecatrienoyl)-2-hexadecanoyl-3-O-beta-D-galactosyl-sn-glycerol [inside] <=> 1-(9Z,12Z,15Z-octadecatrienoyl)-2-hexadecanoyl-3-O-beta-D-galactosyl-sn-glycerol [outside] (rxn33804; gapfilling)
CoproporphyrinogenIII [inside] <=> CoproporphyrinogenIII [outside] (rxn33815; gapfilling)
3-Hydroxybenzyl alcohol [inside] <=> 3-Hydroxybenzyl alcohol [outside] (rxn33821; gapfilling)
D-Ribulose5-phosphate [inside] <=> D-Ribulose5-phosphate [outside] (rxn33829; gapfilling)
ATP [inside] + CoA [inside] + Acetate [inside] => PPi [inside] + AMP [outside] + Acetyl-CoA [inside] (rxn33879; gapfilling)
NADPH [inside] + 0.5 O2 [inside] + H+ [inside] => H2O [inside] + NADP [inside] + 4 hn [outside] (rxn33886; gapfilling)
8 ATP [outside] + 16 NADPH [outside] + 9 Acetyl-CoA [outside] + 16 H+ [outside] => 7 H2O [inside] + 16 NADP [outside] + 8 ADP [inside] + 8 Phosphate [outside] + 9 CoA [outside] + 18 Carbon Fatty Acid Chain [outside] (rxn33896; gapfilling)
Cysteine [outside] + O-Succinyl-L-homoserine [outside] <=> Succinate [inside] + H+ [outside] + Cystathionine [outside] (rxn33982; gapfilling)
Phosphoenolpyruvate [inside] + Extracellular Glucose [outside] => Pyruvate [inside] + D-glucose-6-phosphate [inside] (rxn34069; gapfilling)
Phosphate [outside] + D-glucose-6-phosphate [inside] <=> Phosphate [inside] + D-glucose-6-phosphate [outside] (rxn34080; gapfilling)
Phosphate [inside] + Glycerone-phosphate [outside] <=> Phosphate [outside] + Glycerone-phosphate [inside] (rxn34082; gapfilling)
Phosphate [inside] + Glyceraldehyde3-phosphate [outside] <=> Phosphate [outside] + Glyceraldehyde3-phosphate [inside] (rxn34083; gapfilling)
L-Glutamate [outside] + 2-Oxoglutarate [inside] <=> L-Glutamate [inside] + 2-Oxoglutarate [outside] (rxn34086; gapfilling)
Oxaloacetate [outside] + H+ [inside] + Citrate [inside] <=> Oxaloacetate [inside] + H+ [outside] + Citrate [outside] (rxn34088; gapfilling)
Pyruvate [inside] + Mitochindrial Hydroxide [outside] => H2O [inside] + Pyruvate [outside] (rxn34094; gapfilling)
L-Glutamate [inside] + Mitochindrial Hydroxide [outside] <=> L-Glutamate [outside] (rxn34102; gapfilling)
L-Glutamate [inside] + H+ [inside] + Mitochindrial Aspartate [outside] => L-Glutamate [outside] + H+ [outside] + Aspartate [inside] (rxn34103; gapfilling)
ADP [inside] + Valine [outside] => ATP [inside] + Valine [inside] (rxn34104; gapfilling)
ADP [inside] + Valine [inside] => ATP [inside] + Valine [outside] (rxn34105; gapfilling)
ADP [inside] + Phosphate [inside] + H+ [outside] + Alanine [outside] => H2O [inside] + ATP [inside] + Alanine [inside] (rxn34106; gapfilling)
ADP [inside] + Alanine [inside] => ATP [inside] + Alanine [outside] (rxn34107; gapfilling)
ADP [inside] + Aspartate [outside] => ATP [inside] + Aspartate [inside] (rxn34112; gapfilling)
ADP [inside] + Aspartate [inside] => ATP [inside] + Aspartate [outside] (rxn34113; gapfilling)
ADP [inside] + Glutamine [outside] => ATP [inside] + Glutamine [inside] (rxn34114; gapfilling)
ADP [inside] + Glutamine [inside] => ATP [inside] + Glutamine [outside] (rxn34115; gapfilling)
ADP [inside] + L-Tryptophan [inside] => ATP [inside] + L-Tryptophan [outside] (rxn34119; gapfilling)
ADP [inside] + Leucine [outside] => ATP [inside] + Leucine [inside] (rxn34120; gapfilling)
ADP [inside] + Leucine [inside] => ATP [inside] + Leucine [outside] (rxn34121; gapfilling)
ADP [inside] + L-Threonine [outside] => ATP [inside] + L-Threonine [inside] (rxn34122; gapfilling)
ADP [inside] + Isoleucine [outside] => ATP [inside] + Isoleucine [inside] (rxn34123; gapfilling)
ADP [inside] + Isoleucine [inside] => ATP [inside] + Isoleucine [outside] (rxn34124; gapfilling)
ADP [inside] + Proline [outside] => ATP [inside] + Proline [inside] (rxn34125; gapfilling)
ADP [inside] + Proline [inside] => ATP [inside] + Proline [outside] (rxn34126; gapfilling)
ADP [inside] + Phosphate [inside] + H+ [outside] + Cysteine [outside] => H2O [inside] + ATP [inside] + Cysteine [inside] (rxn34127; gapfilling)
ADP [inside] + Phenylalanine [outside] => ATP [inside] + Phenylalanine [inside] (rxn34128; gapfilling)
ADP [inside] + Phenylalanine [inside] => ATP [inside] + Phenylalanine [outside] (rxn34129; gapfilling)
ADP [inside] + L-Tyrosine [outside] => ATP [inside] + L-Tyrosine [inside] (rxn34130; gapfilling)
ADP [inside] + L-Tyrosine [inside] => ATP [inside] + L-Tyrosine [outside] (rxn34131; gapfilling)
ADP [inside] + Lysine [outside] => ATP [inside] + Lysine [inside] (rxn34132; gapfilling)
ADP [inside] + Lysine [inside] => ATP [inside] + Lysine [outside] (rxn34133; gapfilling)
ADP [inside] + Histidine [outside] => ATP [inside] + Histidine [inside] (rxn34134; gapfilling)
ADP [inside] + Histidine [inside] => ATP [inside] + Histidine [outside] (rxn34135; gapfilling)
ADP [inside] + Amino acid(Arg-) [outside] => ATP [inside] + Amino acid(Arg-) [inside] (rxn34136; gapfilling)
ADP [inside] + Amino acid(Arg-) [inside] => ATP [inside] + Amino acid(Arg-) [outside] (rxn34137; gapfilling)
1-Pyrroline-5-carboxylate [inside] <=> 1-Pyrroline-5-carboxylate [outside] (rxn34140; gapfilling)
N-Acetylornithine [inside] <=> N-Acetylornithine [outside] (rxn34142; gapfilling)
Indoleglycerol phosphate [inside] <=> Indoleglycerol phosphate [outside] (rxn34143; gapfilling)
L-Glutamate1-semialdehyde [inside] <=> L-Glutamate1-semialdehyde [outside] (rxn34145; gapfilling)
L-ribulose-5-phosphate [inside] <=> L-ribulose-5-phosphate [outside] (rxn34153; gapfilling)
1,3 Bisphosphoglycerate [inside] <=> 1,3 Bisphosphoglycerate [outside] (rxn34154; gapfilling)
Homocysteine [inside] <=> Homocysteine [outside] (rxn34156; gapfilling)
Ornithine [inside] <=> Ornithine [outside] (rxn34157; gapfilling)
ADP [inside] + GTP [outside] <=> ADP [outside] + GTP [inside] (rxn34161; gapfilling)
ADP [inside] + Uracil Triphosphate [outside] <=> ADP [outside] + Uracil Triphosphate [inside] (rxn34163; gapfilling)
ADP [inside] + CTP [outside] <=> ADP [outside] + CTP [inside] (rxn34165; gapfilling)
ADP [inside] + dATP [outside] <=> ADP [outside] + dATP [inside] (rxn34167; gapfilling)
ADP [inside] + dGTP [outside] <=> ADP [outside] + dGTP [inside] (rxn34169; gapfilling)
ADP [inside] + dUTP [outside] <=> ADP [outside] + dUTP [inside] (rxn34171; gapfilling)
ADP [inside] + dCTP [outside] <=> ADP [outside] + dCTP [inside] (rxn34173; gapfilling)
ADP [inside] + Deoxy-TTP [outside] <=> ADP [outside] + Deoxy-TTP [inside] (rxn34175; gapfilling)
1.5 H+ [outside] + 2 Cytochrome c3+ [outside] + Ubiquinol-8 [outside] <=> 1.5 H+ [inside] + 2 Cytochrome c2+ [outside] + Ubiquinone-8 [outside] (rxn34206; gapfilling)
hv [outside] <=> hv [inside] (rxn34294; gapfilling)
DMAPP [outside] <=> DMAPP [inside] (rxn34362; gapfilling)
octadecenoate (18:1(9Z)) [outside] <=> octadecenoate (18:1(9Z)) [inside] (rxn34368; gapfilling)
Sulfoquinovosyldiacylglycerol (1-(11Z)-octadecenoyl,2-hexadecanoyl, 18:1(11Z)/16:0) [outside] <=> Sulfoquinovosyldiacylglycerol (1-(11Z)-octadecenoyl,2-hexadecanoyl, 18:1(11Z)/16:0) [inside] (rxn34407; gapfilling)
Sulfoquinovosyldiacylglycerol (1-(9Z)-octadecenoyl,2-hexadecanoyl, 18:1(9Z)/16:0) [outside] <=> Sulfoquinovosyldiacylglycerol (1-(9Z)-octadecenoyl,2-hexadecanoyl, 18:1(9Z)/16:0) [inside] (rxn34408; gapfilling)
5-FU [outside] <=> 5-FU [inside] (rxn34419; gapfilling)
H+ [outside] + 5-Formyltetrahydrofolate [outside] <=> H+ [inside] + 5-Formyltetrahydrofolate [inside] (rxn34420; gapfilling)
Thiopurine [outside] <=> Thiopurine [inside] (rxn34421; gapfilling)
Citalopram [outside] <=> Citalopram [inside] (rxn34422; gapfilling)
H2O [inside] + GTP [inside] + Fe+2 [outside] => Phosphate [inside] + GDP [inside] + H+ [inside] + Fe+2 [inside] (rxn34423; gapfilling)
O2 [inside] + 4 H+ [inside] + 4 Fe+2 [inside] <=> 2 H2O [inside] + 4 Fe+3 [outside] (rxn34424; gapfilling)
Lidocaine [outside] <=> Lidocaine [inside] (rxn34425; gapfilling)
Monoethylglycinexylidide [outside] <=> Monoethylglycinexylidide [inside] (rxn34426; gapfilling)
H2O [inside] + ATP [inside] + 1-Phosphatidyl-D-myo-inositol (1-(11Z)-octadecenoyl,2-hexadecanoyl, 18:1(11Z)/16:0) [inside] => ADP [inside] + Phosphate [inside] + H+ [inside] + 1-Phosphatidyl-D-myo-inositol (1-(11Z)-octadecenoyl,2-hexadecanoyl, 18:1(11Z)/16:0) [outside] (rxn34427; gapfilling)
H2O [inside] + ATP [inside] + 1-Phosphatidyl-D-myo-inositol (1-(9Z)-octadecenoyl,2-hexadecanoyl, 18:1(9Z)/16:0) [inside] => ADP [inside] + Phosphate [inside] + H+ [inside] + 1-Phosphatidyl-D-myo-inositol (1-(9Z)-octadecenoyl,2-hexadecanoyl, 18:1(9Z)/16:0) [outside] (rxn34428; gapfilling)
H2O [inside] + ATP [inside] + phosphatidylethanolamine (18:0/18:1(9Z)) [inside] => ADP [inside] + Phosphate [inside] + H+ [inside] + phosphatidylethanolamine (18:0/18:1(9Z)) [outside] (rxn34429; gapfilling)
H2O [inside] + ATP [inside] + phosphatidylethanolamine (18:0/18:2(9Z,12Z)) [inside] => ADP [inside] + Phosphate [inside] + H+ [inside] + phosphatidylethanolamine (18:0/18:2(9Z,12Z)) [outside] (rxn34430; gapfilling)
H2O [inside] + ATP [inside] + phosphatidylethanolamine (18:0/18:3(5Z,9Z,12Z)) [inside] => ADP [inside] + Phosphate [inside] + H+ [inside] + phosphatidylethanolamine (18:0/18:3(5Z,9Z,12Z)) [outside] (rxn34431; gapfilling)
H2O [inside] + ATP [inside] + phosphatidylethanolamine (18:0/18:4(5Z,9Z,12Z,15Z)) [inside] => ADP [inside] + Phosphate [inside] + H+ [inside] + phosphatidylethanolamine (18:0/18:4(5Z,9Z,12Z,15Z)) [outside] (rxn34432; gapfilling)
H2O [inside] + ATP [inside] + phosphatidylethanolamine (18:1(11Z)/18:1(9Z)) [inside] => ADP [inside] + Phosphate [inside] + H+ [inside] + phosphatidylethanolamine (18:1(11Z)/18:1(9Z)) [outside] (rxn34433; gapfilling)
H2O [inside] + ATP [inside] + phosphatidylethanolamine (18:1(11Z)/18:2(9Z,12Z)) [inside] => ADP [inside] + Phosphate [inside] + H+ [inside] + phosphatidylethanolamine (18:1(11Z)/18:2(9Z,12Z)) [outside] (rxn34434; gapfilling)
H2O [inside] + ATP [inside] + phosphatidylethanolamine (18:1(11Z)/18:3(5Z,9Z,12Z)) [inside] => ADP [inside] + Phosphate [inside] + H+ [inside] + phosphatidylethanolamine (18:1(11Z)/18:3(5Z,9Z,12Z)) [outside] (rxn34435; gapfilling)
H2O [inside] + ATP [inside] + phosphatidylethanolamine (18:1(11Z)/18:4(5Z,9Z,12Z,15Z)) [inside] => ADP [inside] + Phosphate [inside] + H+ [inside] + phosphatidylethanolamine (18:1(11Z)/18:4(5Z,9Z,12Z,15Z)) [outside] (rxn34436; gapfilling)
H2O [inside] + ATP [inside] + phosphatidylethanolamine (18:1(9Z)/18:1(9Z)) [inside] => ADP [inside] + Phosphate [inside] + H+ [inside] + phosphatidylethanolamine (18:1(9Z)/18:1(9Z)) [outside] (rxn34437; gapfilling)
H2O [inside] + ATP [inside] + phosphatidylethanolamine (18:1(9Z)/18:2(9Z,12Z)) [inside] => ADP [inside] + Phosphate [inside] + H+ [inside] + phosphatidylethanolamine (18:1(9Z)/18:2(9Z,12Z)) [outside] (rxn34438; gapfilling)
H2O [inside] + ATP [inside] + phosphatidylethanolamine (18:1(9Z)/18:3(5Z,9Z,12Z)) [inside] => ADP [inside] + Phosphate [inside] + H+ [inside] + phosphatidylethanolamine (18:1(9Z)/18:3(5Z,9Z,12Z)) [outside] (rxn34439; gapfilling)
H2O [inside] + ATP [inside] + phosphatidylethanolamine (18:1(9Z)/18:4(5Z,9Z,12Z,15Z)) [inside] => ADP [inside] + Phosphate [inside] + H+ [inside] + phosphatidylethanolamine (18:1(9Z)/18:4(5Z,9Z,12Z,15Z)) [outside] (rxn34440; gapfilling)
H2O [inside] + ATP [inside] + phosphatidylethanolamine (18:2(9Z,12Z)/18:3(5Z,9Z,12Z)) [inside] => ADP [inside] + Phosphate [inside] + H+ [inside] + phosphatidylethanolamine (18:2(9Z,12Z)/18:3(5Z,9Z,12Z)) [outside] (rxn34441; gapfilling)
H2O [inside] + ATP [inside] + Phosphatidylglycerol (1-(11Z)-octadecenoyl,2-hexadecanoyl, 18:1(11Z)/16:0) [inside] => ADP [inside] + Phosphate [inside] + H+ [inside] + Phosphatidylglycerol (1-(11Z)-octadecenoyl,2-hexadecanoyl, 18:1(11Z)/16:0) [outside] (rxn34442; gapfilling)
H2O [inside] + ATP [inside] + Phosphatidylglycerol (1-(9Z)-octadecenoyl,2-hexadecanoyl, 18:1(9Z)/16:0) [inside] => ADP [inside] + Phosphate [inside] + H+ [inside] + Phosphatidylglycerol (1-(9Z)-octadecenoyl,2-hexadecanoyl, 18:1(9Z)/16:0) [outside] (rxn34443; gapfilling)
H2O [inside] + ATP [inside] + Phosphatidylglycerophosphate (1-(11Z)-octadecenoyl,2-hexadecanoyl, 18:1(11Z)/16:0) [inside] => ADP [inside] + Phosphate [inside] + H+ [inside] + Phosphatidylglycerophosphate (1-(11Z)-octadecenoyl,2-hexadecanoyl, 18:1(11Z)/16:0) [outside] (rxn34444; gapfilling)
H2O [inside] + ATP [inside] + Phosphatidylglycerophosphate (1-(9Z)-octadecenoyl,2-hexadecanoyl, 18:1(9Z)/16:0) [inside] => ADP [inside] + Phosphate [inside] + H+ [inside] + Phosphatidylglycerophosphate (1-(9Z)-octadecenoyl,2-hexadecanoyl, 18:1(9Z)/16:0) [outside] (rxn34445; gapfilling)
Sulfate [outside] + Na+ [outside] <=> Sulfate [inside] + Na+ [inside] (rxn34447; gapfilling)
Tegafur [outside] <=> Tegafur [inside] (rxn34448; gapfilling)
Thioguanine [outside] <=> Thioguanine [inside] (rxn34449; gapfilling)
Urea [outside] + Na+ [outside] <=> Urea [inside] + Na+ [inside] (rxn34450; gapfilling)
Retinal [outside] <=> Retinal [inside] (rxn34451; gapfilling)
5-10-Methenyltetrahydrofolate [inside] <=> 5-10-Methenyltetrahydrofolate [outside] (rxn34467; gapfilling)
APS [inside] <=> APS [outside] (rxn34541; gapfilling)
O2 [inside] + 4 H+ [inside] + 4 Cytochrome c2+ [inside] => 2 H2O [inside] + 4 H+ [outside] + 4 Cytochrome c3+ [inside] (rxn35347; gapfilling)
2 H+ [outside] + 2 Cytochrome c3+ [outside] + Ubiquinol-8 [outside] <=> 2 H+ [inside] + 2 Cytochrome c2+ [outside] + Ubiquinone-8 [outside] (rxn35348; gapfilling)
Geranyldiphosphate [outside] <=> Geranyldiphosphate [inside] (rxn35575; gapfilling)
O2 [inside] + 4 H+ [inside] + 2 ubiquinol(9) [inside] => 2 H2O [inside] + 4 H+ [outside] + 2 Ubiquinone-9 [inside] (rxn37452; gapfilling)
O2 [inside] + 4 H+ [inside] + 2 ubiquinol(10) [inside] => 2 H2O [inside] + 4 H+ [outside] + 2 Ubidecarenone [inside] (rxn37453; gapfilling)
NADH [inside] + H+ [inside] + Na+ [inside] + Ubiquinone-8 [inside] <=> NAD [inside] + Na+ [outside] + Ubiquinol-8 [inside] (rxn37569; gapfilling)
NADH [inside] + H+ [inside] + Na+ [inside] + Ubiquinone-9 [inside] <=> NAD [inside] + Na+ [outside] + ubiquinol(9) [inside] (rxn37570; gapfilling)
NADH [inside] + H+ [inside] + Na+ [inside] + Ubidecarenone [inside] <=> NAD [inside] + Na+ [outside] + ubiquinol(10) [inside] (rxn37571; gapfilling)
Phosphoenolpyruvate [inside] + beta-D-Fructose [outside] <=> Pyruvate [inside] + D-fructose-1-phosphate [inside] (rxn37577; gapfilling)
Phosphoenolpyruvate [inside] + beta-D-Fructose [outside] <=> Pyruvate [inside] + beta-D-Fructose 6-phosphate [inside] (rxn37578; gapfilling)
NADH [inside] + 5 H+ [inside] + Ubiquinones [inside] <=> NAD [inside] + 4 H+ [outside] + Ubiquinols [inside] (rxn37688; gapfilling)
H2O [inside] + ATP [inside] + all-trans-Heptaprenyl diphosphate [inside] => ADP [inside] + Phosphate [inside] + H+ [inside] + all-trans-Heptaprenyl diphosphate [outside] (rxn37982; gapfilling)
H2O [inside] + ATP [inside] + all-trans-Hexaprenyl diphosphate [inside] => ADP [inside] + Phosphate [inside] + H+ [inside] + all-trans-Hexaprenyl diphosphate [outside] (rxn37983; gapfilling)
H2O [inside] + ATP [inside] + pendp [inside] => ADP [inside] + Phosphate [inside] + H+ [inside] + pendp [outside] (rxn37984; gapfilling)
H2O [inside] + ATP [inside] + all-trans-Decaprenyl diphosphate [inside] => ADP [inside] + Phosphate [inside] + H+ [inside] + all-trans-Decaprenyl diphosphate [outside] (rxn37985; gapfilling)
H2O [inside] + ATP [inside] + di-trans,poly-cis-Undecaprenyl phosphate [inside] => ADP [inside] + Phosphate [inside] + H+ [inside] + di-trans,poly-cis-Undecaprenyl phosphate [outside] (rxn37986; gapfilling)
H2O [inside] + ATP [inside] + Farnesyldiphosphate [inside] => ADP [inside] + Phosphate [inside] + H+ [inside] + Farnesyldiphosphate [outside] (rxn37987; gapfilling)
H2O [inside] + ATP [inside] + Geranylgeranyl diphosphate [inside] => ADP [inside] + Phosphate [inside] + H+ [inside] + Geranylgeranyl diphosphate [outside] (rxn37988; gapfilling)
H2O [inside] + ATP [inside] + Farnesylfarnesylgeraniol [inside] => ADP [inside] + Phosphate [inside] + H+ [inside] + Farnesylfarnesylgeraniol [outside] (rxn37989; gapfilling)
H2O [inside] + ATP [inside] + Solanesyl diphosphate [inside] => ADP [inside] + Phosphate [inside] + H+ [inside] + Solanesyl diphosphate [outside] (rxn37990; gapfilling)
beta-D-Mannose [outside] <=> beta-D-Mannose [inside] (rxn38517; gapfilling)
beta-L-galactose [outside] <=> beta-L-galactose [inside] (rxn38519; gapfilling)
H2O [inside] + ATP [inside] + Cu2+ [inside] => ADP [inside] + Phosphate [inside] + Cu2+ [outside] + H+ [outside] (rxn38723; gapfilling)
4-Amino-2-methyl-5-diphosphomethylpyrimidine [outside] <=> 4-Amino-2-methyl-5-diphosphomethylpyrimidine [inside] (rxn38726; gapfilling)
H+ [outside] + ITP [outside] <=> H+ [inside] + ITP [inside] (rxn38755; gapfilling)
H+ [outside] + XMP [outside] <=> H+ [inside] + XMP [inside] (rxn38756; gapfilling)
ADPribose [outside] <=> ADPribose [inside] (rxn38757; gapfilling)
CMP-KDO [outside] <=> CMP-KDO [inside] (rxn38758; gapfilling)
Pterin [outside] <=> Pterin [inside] (rxn38794; gapfilling)
All-Folates [inside] <=> All-Folates [outside] (rxn38799; gapfilling)
tRNA uridine [outside] <=> tRNA uridine [inside] (rxn39011; gapfilling)
Arachidic acid [outside] <=> Arachidic acid [inside] (rxn39012; gapfilling)
Linolenate [outside] <=> Linolenate [inside] (rxn39015; gapfilling)
hemeO [outside] <=> hemeO [inside] (rxn39016; gapfilling)
H2O [inside] + ATP [inside] + N-Ribosylnicotinamide [outside] => ADP [inside] + Phosphate [inside] + H+ [inside] + N-Ribosylnicotinamide [inside] (rxn39017; gapfilling)
H+ [outside] + hemeO [outside] <=> H+ [inside] + hemeO [inside] (rxn39018; gapfilling)
H+ [outside] + N-Ribosylnicotinamide [outside] <=> H+ [inside] + N-Ribosylnicotinamide [inside] (rxn39019; gapfilling)
H+ [outside] + tRNA uridine [outside] <=> H+ [inside] + tRNA uridine [inside] (rxn39020; gapfilling)
H2O [inside] + Sulfite [inside] + 2 Cytochrome c3+ [outside] => Sulfate [inside] + H+ [inside] + 2 Cytochrome c2+ [outside] (rxn39092; gapfilling)
Tetrazolium violet [inside] <=> Tetrazolium violet [outside] (rxn39105; gapfilling)
Calcium DL-pantothenate [inside] <=> Calcium DL-pantothenate [outside] (rxn39106; gapfilling)
iron (III) citrate [inside] <=> iron (III) citrate [outside] (rxn39107; gapfilling)
Crystal Violet [inside] <=> Crystal Violet [outside] (rxn39108; gapfilling)
NaNO3 [inside] <=> NaNO3 [outside] (rxn39109; gapfilling)
Sulfamethazine [inside] <=> Sulfamethazine [outside] (rxn39110; gapfilling)
Sodium molybdate [inside] <=> Sodium molybdate [outside] (rxn39111; gapfilling)
5-ethylphenazine [inside] <=> 5-ethylphenazine [outside] (rxn39112; gapfilling)
2,5-Diphenyl-3-(1-naphthyl)tetrazolium [inside] <=> 2,5-Diphenyl-3-(1-naphthyl)tetrazolium [outside] (rxn39113; gapfilling)
(3,4-dichlorophenyl)methyl carbamimidothioate hydrochloride [inside] <=> (3,4-dichlorophenyl)methyl carbamimidothioate hydrochloride [outside] (rxn39114; gapfilling)
copper (II) chloride [inside] <=> copper (II) chloride [outside] (rxn39115; gapfilling)
D,L-Malic Acid [inside] <=> D,L-Malic Acid [outside] (rxn39116; gapfilling)
glycerol 2-phosphate disodium salt [inside] <=> glycerol 2-phosphate disodium salt [outside] (rxn39117; gapfilling)
L-Rhamnose monohydrate [inside] <=> L-Rhamnose monohydrate [outside] (rxn39118; gapfilling)
Copper (II) sulfate pentahydrate [inside] <=> Copper (II) sulfate pentahydrate [outside] (rxn39119; gapfilling)
iodonitrotetrazolium [inside] <=> iodonitrotetrazolium [outside] (rxn39120; gapfilling)
propidium iodide [inside] <=> propidium iodide [outside] (rxn39121; gapfilling)
mql7 [inside] <=> mql7 [outside] (rxn39122; gapfilling)
Sodium molybdate dihydrate [inside] <=> Sodium molybdate dihydrate [outside] (rxn39123; gapfilling)
ZnCl2 [inside] <=> ZnCl2 [outside] (rxn39124; gapfilling)
PIPES sesquisodium salt [inside] <=> PIPES sesquisodium salt [outside] (rxn39125; gapfilling)
Glycyl-D-aspartic Acid [inside] <=> Glycyl-D-aspartic Acid [outside] (rxn39126; gapfilling)
Yeast extract [inside] <=> Yeast extract [outside] (rxn39127; gapfilling)
sodium iodoacetate [inside] <=> sodium iodoacetate [outside] (rxn39128; gapfilling)
Sodium nitrite [inside] <=> Sodium nitrite [outside] (rxn39129; gapfilling)
3-[[(2S)-2,4-dihydroxy-3,3-dimethylbutanoyl]amino]propanoic acid [inside] <=> 3-[[(2S)-2,4-dihydroxy-3,3-dimethylbutanoyl]amino]propanoic acid [outside] (rxn39130; gapfilling)
Manganese (II) sulfate monohydrate [inside] <=> Manganese (II) sulfate monohydrate [outside] (rxn39131; gapfilling)
Nickel (II) chloride hexahydrate [inside] <=> Nickel (II) chloride hexahydrate [outside] (rxn39132; gapfilling)
Boric acid [inside] <=> Boric acid [outside] (rxn39133; gapfilling)
2,3,4,5-tetrahydroxy-6-oxo-hexanamide [inside] <=> 2,3,4,5-tetrahydroxy-6-oxo-hexanamide [outside] (rxn39134; gapfilling)
Cobalt (III) Ethylenediaminetetraacetic acid [inside] <=> Cobalt (III) Ethylenediaminetetraacetic acid [outside] (rxn39135; gapfilling)
Adenine hydrochloride hydrate [inside] <=> Adenine hydrochloride hydrate [outside] (rxn39136; gapfilling)
thallium(i) acetate [inside] <=> thallium(i) acetate [outside] (rxn39137; gapfilling)
Hypochlorous acid [inside] <=> Hypochlorous acid [outside] (rxn39138; gapfilling)
2-(N-morpholino)ethanesulfonic acid [inside] <=> 2-(N-morpholino)ethanesulfonic acid [outside] (rxn39139; gapfilling)
ferrous sulfate heptahydrate [inside] <=> ferrous sulfate heptahydrate [outside] (rxn39140; gapfilling)
Azide [inside] <=> Azide [outside] (rxn39141; gapfilling)
D-Raffinose pentahydrate [inside] <=> D-Raffinose pentahydrate [outside] (rxn39142; gapfilling)
D,L lactate [inside] <=> D,L lactate [outside] (rxn39143; gapfilling)
furaltadone [inside] <=> furaltadone [outside] (rxn39144; gapfilling)
Sodium DL-lactate [inside] <=> Sodium DL-lactate [outside] (rxn39145; gapfilling)
Calcium chloride dihydrate [inside] <=> Calcium chloride dihydrate [outside] (rxn39146; gapfilling)
Potassium alum dodecahydrate [inside] <=> Potassium alum dodecahydrate [outside] (rxn39147; gapfilling)
Sodium fumarate dibasic [inside] <=> Sodium fumarate dibasic [outside] (rxn39148; gapfilling)
Tryptone [inside] <=> Tryptone [outside] (rxn39149; gapfilling)
Iron (II) chloride tetrahydrate [inside] <=> Iron (II) chloride tetrahydrate [outside] (rxn39150; gapfilling)
syringaldehyde [inside] <=> syringaldehyde [outside] (rxn39151; gapfilling)
Magnesium chloride hexahydrate [inside] <=> Magnesium chloride hexahydrate [outside] (rxn39152; gapfilling)
Methyl methanesulfonate [inside] <=> Methyl methanesulfonate [outside] (rxn39153; gapfilling)
L-Malic acid disodium salt monohydrate [inside] <=> L-Malic acid disodium salt monohydrate [outside] (rxn39154; gapfilling)
4-hydroxyphenylpropionic acid [inside] <=> 4-hydroxyphenylpropionic acid [outside] (rxn39155; gapfilling)
5-Methyl-2'-deoxycytidine [inside] <=> 5-Methyl-2'-deoxycytidine [outside] (rxn39156; gapfilling)
colistin [inside] <=> colistin [outside] (rxn39157; gapfilling)
3,5-Dinitrobenzoic acid [inside] <=> 3,5-Dinitrobenzoic acid [outside] (rxn39158; gapfilling)
monobasic sodium phosphate [inside] <=> monobasic sodium phosphate [outside] (rxn39159; gapfilling)
Sodium L-lactate [inside] <=> Sodium L-lactate [outside] (rxn39160; gapfilling)
5-ethylphenazine [inside] <=> 5-ethylphenazine [outside] (rxn39161; gapfilling)
phleomycin [inside] <=> phleomycin [outside] (rxn39162; gapfilling)
Magnesium sulfate hepahydrate [inside] <=> Magnesium sulfate hepahydrate [outside] (rxn39163; gapfilling)
Al+++ [inside] <=> Al+++ [outside] (rxn39164; gapfilling)
Pyridoxine-HCl [inside] <=> Pyridoxine-HCl [outside] (rxn39165; gapfilling)
Sodium Formate [inside] <=> Sodium Formate [outside] (rxn39166; gapfilling)
mecillinam [inside] <=> mecillinam [outside] (rxn39167; gapfilling)
Sodium octanoate [inside] <=> Sodium octanoate [outside] (rxn39168; gapfilling)
D-Galacturonic acid monohydrate [inside] <=> D-Galacturonic acid monohydrate [outside] (rxn39169; gapfilling)
DNA [inside] <=> DNA [outside] (rxn39170; gapfilling)
Sodium selenite [inside] <=> Sodium selenite [outside] (rxn39171; gapfilling)
Sodium chloride [inside] <=> Sodium chloride [outside] (rxn39173; gapfilling)
cecropin b [inside] <=> cecropin b [outside] (rxn39174; gapfilling)
n-Butanol [inside] <=> n-Butanol [outside] (rxn39175; gapfilling)
calcium chloride [inside] <=> calcium chloride [outside] (rxn39176; gapfilling)
Ammonium Nitrate [inside] <=> Ammonium Nitrate [outside] (rxn39177; gapfilling)
potassium chloride [inside] <=> potassium chloride [outside] (rxn39178; gapfilling)
pentasodium tripolyphosphate [inside] <=> pentasodium tripolyphosphate [outside] (rxn39179; gapfilling)
Nitrofurantoin [inside] <=> Nitrofurantoin [outside] (rxn39180; gapfilling)
Copper (II) chloride dihydrate [inside] <=> Copper (II) chloride dihydrate [outside] (rxn39181; gapfilling)
SDS [inside] <=> SDS [outside] (rxn39182; gapfilling)
2,2'-(1,4-Piperazinediyl)diethanesulfonic acid [inside] <=> 2,2'-(1,4-Piperazinediyl)diethanesulfonic acid [outside] (rxn39183; gapfilling)
Sodium succinate dibasic hexahydrate [inside] <=> Sodium succinate dibasic hexahydrate [outside] (rxn39184; gapfilling)
Calcium Nitrate [inside] <=> Calcium Nitrate [outside] (rxn39185; gapfilling)
L-Cysteine hydrochloride monohydrate [inside] <=> L-Cysteine hydrochloride monohydrate [outside] (rxn39186; gapfilling)
sodium bromide [inside] <=> sodium bromide [outside] (rxn39187; gapfilling)
Phenol [inside] <=> Phenol [outside] (rxn39188; gapfilling)
phosphorothiolate [inside] <=> phosphorothiolate [outside] (rxn39189; gapfilling)
D-Trehalose dihydrate [inside] <=> D-Trehalose dihydrate [outside] (rxn39190; gapfilling)
sodium thiophosphate [inside] <=> sodium thiophosphate [outside] (rxn39191; gapfilling)
Trisodium citrate dihydrate [inside] <=> Trisodium citrate dihydrate [outside] (rxn39192; gapfilling)
Benzethonium chloride [inside] <=> Benzethonium chloride [outside] (rxn39193; gapfilling)
3-[[1,3-dihydroxy-2-(hydroxymethyl)propan-2-yl]amino]propane-1-sulfonic acid [inside] <=> 3-[[1,3-dihydroxy-2-(hydroxymethyl)propan-2-yl]amino]propane-1-sulfonic acid [outside] (rxn39194; gapfilling)
Furfural [inside] <=> Furfural [outside] (rxn39195; gapfilling)
ethyl sulfate [inside] <=> ethyl sulfate [outside] (rxn39196; gapfilling)
Benzethonium [inside] <=> Benzethonium [outside] (rxn39197; gapfilling)
18-Crown-6 [inside] <=> 18-Crown-6 [outside] (rxn39198; gapfilling)
Thiamine-HCl [inside] <=> Thiamine-HCl [outside] (rxn39199; gapfilling)
sodium sulfite [inside] <=> sodium sulfite [outside] (rxn39200; gapfilling)
Glycylaspartic acid [inside] <=> Glycylaspartic acid [outside] (rxn39201; gapfilling)
Cholesterol [inside] <=> Cholesterol [outside] (rxn39202; gapfilling)
L-Glutamic acid monopotassium salt monohydrate [inside] <=> L-Glutamic acid monopotassium salt monohydrate [outside] (rxn39203; gapfilling)
Sodium hypochloride [inside] <=> Sodium hypochloride [outside] (rxn39204; gapfilling)
sodium pyruvate [inside] <=> sodium pyruvate [outside] (rxn39205; gapfilling)
sodium arsenate [inside] <=> sodium arsenate [outside] (rxn39206; gapfilling)
Casamino acids [inside] <=> Casamino acids [outside] (rxn39207; gapfilling)
2,4,5-trioxoimidazolidine [inside] <=> 2,4,5-trioxoimidazolidine [outside] (rxn39208; gapfilling)
Manganese (II) chloride tetrahydrate [inside] <=> Manganese (II) chloride tetrahydrate [outside] (rxn39209; gapfilling)
Thioridazine [inside] <=> Thioridazine [outside] (rxn39210; gapfilling)
Sodium propionate [inside] <=> Sodium propionate [outside] (rxn39211; gapfilling)
4-oxopentanoic acid [inside] <=> 4-oxopentanoic acid [outside] (rxn39212; gapfilling)
Cobalt chloride hexahydrate [inside] <=> Cobalt chloride hexahydrate [outside] (rxn39213; gapfilling)
Carbonyl cyanide 4-(trifluoromethoxy)phenylhydrazone [inside] <=> Carbonyl cyanide 4-(trifluoromethoxy)phenylhydrazone [outside] (rxn39214; gapfilling)
L-glutathione [inside] <=> L-glutathione [outside] (rxn39215; gapfilling)
FeCl2 [inside] <=> FeCl2 [outside] (rxn39216; gapfilling)
D-Glucose 6-phosphate sodium salt [inside] <=> D-Glucose 6-phosphate sodium salt [outside] (rxn39217; gapfilling)
sodium cholate [inside] <=> sodium cholate [outside] (rxn39218; gapfilling)
L-tyrosine disodium salt [inside] <=> L-tyrosine disodium salt [outside] (rxn39219; gapfilling)
D-xylo-Hex-5-ulosonic acid potassium salt [inside] <=> D-xylo-Hex-5-ulosonic acid potassium salt [outside] (rxn39220; gapfilling)
sodium butyrate [inside] <=> sodium butyrate [outside] (rxn39221; gapfilling)
D-Gluconic acid sodium salt [inside] <=> D-Gluconic acid sodium salt [outside] (rxn39222; gapfilling)
Potassium oxalate monohydrate [inside] <=> Potassium oxalate monohydrate [outside] (rxn39223; gapfilling)
Putrescine Dihydrochloride [inside] <=> Putrescine Dihydrochloride [outside] (rxn39224; gapfilling)
FeCl3 [inside] <=> FeCl3 [outside] (rxn39225; gapfilling)
5-fluoroorotic acid [inside] <=> 5-fluoroorotic acid [outside] (rxn39226; gapfilling)
zinc sulfate heptahydrate [inside] <=> zinc sulfate heptahydrate [outside] (rxn39227; gapfilling)
Sodium selenite pentahydrate [inside] <=> Sodium selenite pentahydrate [outside] (rxn39228; gapfilling)
sodium thiosulfate [inside] <=> sodium thiosulfate [outside] (rxn39229; gapfilling)
2-iodoacetate [inside] <=> 2-iodoacetate [outside] (rxn39230; gapfilling)
CoCl2 [inside] <=> CoCl2 [outside] (rxn39231; gapfilling)
a-Ketoglutaric acid disodium salt hydrate [inside] <=> a-Ketoglutaric acid disodium salt hydrate [outside] (rxn39232; gapfilling)
2-(4-Iodophenyl)-3-(4-nitrophenyl)-5-phenyl-2H-tetrazolium [inside] <=> 2-(4-Iodophenyl)-3-(4-nitrophenyl)-5-phenyl-2H-tetrazolium [outside] (rxn39233; gapfilling)
Ammonium chloride [inside] <=> Ammonium chloride [outside] (rxn39234; gapfilling)
Carnitine Hydrochloride [inside] <=> Carnitine Hydrochloride [outside] (rxn39235; gapfilling)
Sodium azide [inside] <=> Sodium azide [outside] (rxn39236; gapfilling)
Propidium [inside] <=> Propidium [outside] (rxn39237; gapfilling)
D-Maltose monohydrate [inside] <=> D-Maltose monohydrate [outside] (rxn39238; gapfilling)
Sodium D-lactate [inside] <=> Sodium D-lactate [outside] (rxn39239; gapfilling)
D-Glucosamine Hydrochloride [inside] <=> D-Glucosamine Hydrochloride [outside] (rxn39240; gapfilling)